LPA (lipoprotein, Lp(a))
Signalling relations curated in SPIKE. Organism: Homo sapiens.

- Interacts with: FBLN5 (IP) [PMID 16713569]; LRP2 (IP) [PMID 16713569]